Reaction: Prolipoproteins (MNXM12757) + L-1-PHOSPHATIDYL-GLYCEROL (MNXM730280) = sn-glycerol 1-phosphate (MNXM727062) + Diacylglycerol-Prolipoproteins (MNXM731653)
Not balanced or not checked.
Compounds:
- Prolipoproteins (MNXM12757; seedM:cpd27921)
- L-1-PHOSPHATIDYL-GLYCEROL (MNXM730280; seedM:cpd27340), C8H12O10P*2, charge -1, SMILES [*]C(=O)OC[C@H](COP(=O)([O-])OC[C@@H](O)CO)OC([*])=O
- sn-glycerol 1-phosphate (MNXM727062; chebi:57685), C3H7O6P, charge -2, SMILES O=P([O-])([O-])OC[C@@H](O)CO
- Diacylglycerol-Prolipoproteins (MNXM731653; seedM:cpd26960), C8H11NO5S*3, charge 1, SMILES [*]C(=O)OC[C@H](CSC[C@H]([NH3+])C([*])=O)OC([*])=O

The same reaction in each source database:
- ModelSEED: L-1-PHOSPHATIDYL-GLYCEROL + Prolipoproteins = DL-Glyceryl 1-phosphate + Diacylglycerol-Prolipoproteins

Names: RXN0-20.c; RXN0-20.e; RXN0-20.p

Source identifiers: ModelSEED rxn25995, ModelSEED rxn25996, ModelSEED rxn25997
MetaNetX MNXR177627
